PVRIG
Organism: Homo sapiens
Identifier: Q6DKI7
Protein name: Transmembrane protein PVRIG

Regulation collected from pathway and interaction resources:
1. NECTIN2 (Nectin-2) acts on PVRIG [HINT, ICELLNET, UniProt, connectomeDB2020; PMID 38626767, 26755705, 30659054]
2. PVR (Poliovirus receptor) acts on PVRIG [connectomeDB2020; PMID 30659055]

Intercellular roles and location: cell surface, extracellular, intracellular, plasma membrane, receptor, transmembrane, transmembrane predicted